Type: complex
Organism: Homo sapiens

Targets:
[this complex] up-regulates the activity of SPTB by binding. PMID 22465511

Regulator: Ankyrin complex
Identifier: SIGNOR-C383
Members: GYPA, SLC4A1, GYPB, SLC2A1, ANK1, EPB42, RHCE, RHAG, CD47, ICAM4